Immune antitumor effects following oncolytic herpes simplex virus (oHSV) infection
Recombinant Oncolytic Viruses: Hexagonal Warriors in the Field of Solid Tumor Immunotherapy. Cong Zhang, et al. Curr Issues Mol Biol. 2025 Nov;47(11). PMC12650910, F1

Immune antitumor effects following oncolytic herpes simplex virus (oHSV) infection. After oHSV infection, cyclic GMP-AMP synthase (cGAS) recognizes viral dsDNA, activates STING signaling, recruits TBK1, and promotes the phosphorylation of IRF3. These receptors trigger downstream signaling cascades that lead to NF-κB expression and the release of proinflammatory cytokines. In the cytoplasm, viral proteins ICP47 and ICP34.5 are deleted, which processes MHC-I antigenic peptide presentation and the EIF2S1-ATF4 pathway-associated autolysosome. The ICP6 protein can interact with receptor-interacting kinase-3 (RIPK3) directly. The Rhim domains are necessary for the formation of the ICP6-RIPK3 complex, and they activate RIPK3/mixed lineage kinase domain-like protein (MLKL)-dependent programmed cell necrosis. MLKL-mediated necroptosis will induce cell membrane rupture and release damage-associated molecular patterns (DAMPs) in the TME. Phosphor-MLKL can also translocate to mitochondria, lead to the microtubule-dependent release of mitochondrial DNA (mtDNA), and activate the cGAS-STING signaling pathway. Abbreviations: STING, stimulator of interferon gene; IRF3, interferon regulatory factor 3; TBK1, TANK-binding kinase 1; EIF2S1, eukaryotic translation initiation factor 2 subunit alpha; ATF4, activating transcription factor 4

Candidate Homo sapiens genes, from OCR of the figure and alias matching: RIPK3, CGAS, EIF2S1, ATF4, MLKL, TBK1, IRF3
